Source: MetaCyc pathway diagram

Processes:
1. (2S)-3-sulfopropanediol + NADP+ => NADPH + 1-hydroxy-2-oxo-3-sulfopropane + H+
   catalysed by: HpsO
2. 1-hydroxy-2-oxo-3-sulfopropane + H+ + NADH => NAD+ + (2R)-3-sulfopropanediol
   catalysed by: HpsP
3. (2R)-3-sulfopropanediol + 2 NAD+ + H2O => 2 NADH + 3 H+ + (2R)-3-sulfolactate
   catalysed by: HpsN

Pathway name: 3-sulfopropanediol degradation I

Identifier: PWY-6634
